Target: PCBP1
Organism: Homo sapiens
Identifier: Q15365
Protein name: Poly(rC)-binding protein 1

Regulation collected from pathway and interaction resources:
AKT2 (RAC-beta serine/threonine-protein kinase) inhibits PCBP1 [RLIMS-P, SIGNOR, Sparser, iPTMnet; PMID 20154680, 24072492, 27648147, 30086790]
PAK1 (Serine/threonine-protein kinase PAK 1) acts on PCBP1 [DIP, IntAct, PhosphoSite, REACH, iPTMnet; PMID 17389360, 28007610]
Signalling regulators without a cited paper, each acts on PCBP1: AKT1 [iPTMnet]
ZBTB17 (Zinc finger and BTB domain-containing protein 17) induces transcription of PCBP1 [IntAct; PMID 26766587]
hsa-miR-21 targets the mRNA of PCBP1 [miRTarBase; PMID 22316494]
Phosphorylation at Ser43 by AKT2 [RLIMS-P, SIGNOR, Sparser; PMID 20154680, 24072492, 27648147, 30086790]
Phosphorylation at Thr60 by PAK1 [PhosphoSite, REACH; PMID 28007610]
Phosphorylation at Thr127 by PAK1 [PhosphoSite, REACH; PMID 28007610]
Binding partners, no direction known: CELF2 [HPRD, SPIKE; PMID 16713569]; CELF3 [HPRD, SPIKE; PMID 16713569]; EWSR1 [HPRD, SPIKE; PMID 16713569]; HNRNPK [HPRD, SPIKE; PMID 16713569]; HNRNPLL [HPRD, SPIKE; PMID 16713569]; LMNA [HPRD, Lit-BM-17; PMID 16248985, 19727227, 22412018]; MATR3 [HPRD, SPIKE; PMID 16713569]; NOVA1 [HPRD, SPIKE; PMID 16713569]; PABPC1 [HPRD, Lit-BM-17, SPIKE; PMID 10373504, 16713569]; PCBP2 [AlzPathway, BioGRID, HPRD, Lit-BM-17, SPIKE; PMID 17900710, 19021541, 10373506, 16713569, 23640898]; PCBP4 [HPRD, Lit-BM-17, SPIKE; PMID 16713569, 23640898]; PDLIM7 [HPRD, SPIKE; PMID 16713569]; PTBP1 [HPRD, Lit-BM-17, SPIKE; PMID 16713569]; PUF60 [HPRD, Lit-BM-17, SPIKE; PMID 16713569]; QKI [HPRD, IntAct, Lit-BM-17, SPIKE; PMID 16713569]; RALY [HPRD, SPIKE; PMID 16713569]; RBFOX2 [HINT, HuRI; PMID 30217970]; RBM11 [HPRD, SPIKE; PMID 16713569]; RBM39 [DIP, HINT; PMID 17389360, 35271311]; RBPMS2 [HuRI, IntAct; PMID 32296183]; SNRPA [HuRI, IntAct; PMID 25416956, 31515488, 32296183]; SRSF3 [HINT, HPRD, SPIKE; PMID 35102251, 16713569]; TCERG1 [HPRD, SPIKE; PMID 15456888, 16713569]; TSC22D4 [HPRD, Lit-BM-17, SPIKE; PMID 16713569]; UGP2 [HPRD, SPIKE; PMID 16713569]; WBP11 [Lit-BM-17, SPIKE; PMID 16713569, 17145710]

Intercellular roles and location: intracellular